Schematic diagram showing proposed neuroprotective properties of UCP4 against oxidative stress in the pro-survival NFKB pathway
Mitochondrial neuronal uncoupling proteins: a target for potential disease-modification in Parkinson's disease. Philip WL Ho, et al. Transl Neurodegener. 2012;1:3-3. PMC3506996, F3

Schematic diagram showing proposed neuroprotective properties of UCP4 against oxidative stress in the pro-survival NF-κB pathway. External stimuli (e.g. TNF-α) activate NF-κB subunits (e.g. c-Rel, p50) via phosphorylation of IκB-α. Nuclear translocation of c-Rel and p50 promote transcription of UCP4 gene. Increased expression of UCP4 in mitochondria suppresses oxidative stress by stabilizing mitochondrial membrane potential and preserving cellular ATP level.

Candidate Homo sapiens genes, from OCR of the figure and alias matching: REL, SLC25A27, TNF, NFKBIA
